Pyruvate fermentation to lactate in Staphylococcus aureus (strain Newman)

Class: Fermentation

Sub-pathway: (S)-lactate from pyruvate
Step 1 of 1: L-lactate dehydrogenase 1, gene ldh1 (NWMN_0176), UniProt A6QDL6, EC 1.1.1.27
  (S)-lactate + NAD(+) = pyruvate + NADH + H(+) [RHEA:23444]
  Location: Cytoplasm
  Evidence for the pathway: by sequence model
Step 1 of 1: L-lactate dehydrogenase 2, gene ldh2 (NWMN_2499), UniProt A6QK89, EC 1.1.1.27
  (S)-lactate + NAD(+) = pyruvate + NADH + H(+) [RHEA:23444]
  Location: Cytoplasm
  Evidence for the pathway: by sequence model
